Kinetic measurements of one enzymatic reaction
Ovis aries: L-iditol 2-dehydrogenase (EC 1.1.1.14), SORD (P07846). Source: Substrate specificity of sheep liver sorbitol dehydrogenase (PMID 9461546).
  forward direction; tissue liver; pH 7.4, 23.5 °C; concentration(NAD+) 0.001 M, kcat 0.063 s^-1, kcat/Km((R)-1,2,10-Decantriol) 2.9e+04 M^-1 s^-1, concentration((R)-1,2,10-Decantriol) 0.00044 to 0.011 M, Km((R)-1,2,10-Decantriol) 0.0022 M
  forward direction; tissue liver; pH 9.9, 23.5 °C; concentration((R)-1,2,10-Decantriol) 0.00074 to 0.0185 M, concentration(NAD+) 0.001 M, Km((R)-1,2,10-Decantriol) 0.0037 M, kcat 0.55 s^-1, kcat/Km((R)-1,2,10-Decantriol) 1.49e+05 M^-1 s^-1

Reaction: NAD+ + (R)-1,2,10-Decantriol <-> Unknown + NADH + H+ (SABIO-RK)